Type: protein
Organism: Homo sapiens

Curated causal relations that act on it:
1. RHOA (Transforming protein RhoA) up-regulates [this protein] by relocalization.
  Evidence (PMID 11847121; Homo sapiens): Here, we show that stimulation of the rho pathway induces translocation of the transcriptional lim-only coactivator [this protein] to the nucleus and subsequent activation of [this protein]- and androgen receptor-dependent genes.

Regulated entity: FHL2
Identifier: Q14192
Protein name: Four and a half LIM domains protein 2